Organism: Homo sapiens

Regulation collected from pathway and interaction resources:
1. CUL3 (Cullin-3) activates [this gene product] [BioGRID, HINT, HuRI, IntAct, SIGNOR; PMID 37142655, 28963344, 33961781, 34591642, 35563538, 25416956, 32296183, 19782033]
2. Binding partners, no direction known: ADRB2 [HINT, Lit-BM-17; PMID 24561123, 28298427]; ARMC7 [HPRD, HuRI, IntAct, SPIKE; PMID 16189514, 32296183]; KAT7 [HPRD, SPIKE; PMID 16189514]; KCTD10 [HINT, HuRI, IntAct; PMID 19615732, 33961781, 32296183]; [this gene product] [HINT, HuRI, IntAct; PMID 27152988, 28963344, 25416956, 32296183]; LNX1 [HPRD, HuRI, IntAct, SPIKE; PMID 16189514, 29892012, 32296183, 16713569]; NUDT18 [HPRD, SPIKE; PMID 16189514, 17145710]; PCNA [HPRD, Lit-BM-17, SPIKE; PMID 11593007, 16189514]; POLD2 [HPRD, SPIKE; PMID 11593007, 16189514]; PPARG [BioGRID, Lit-BM-17; PMID 16239304]; TNFAIP1 [HINT, HuRI, IntAct; PMID 19615732, 33961781, 25416956, 32296183]; VTA1 [HPRD, SPIKE; PMID 16189514]; ZMYND19 [HPRD, HuRI, IntAct, SPIKE; PMID 16189514, 25416956, 32296183]

Intercellular roles and location: intracellular

Target: KCTD13
Identifier: Q8WZ19
Protein name: BTB/POZ domain-containing adapter for CUL3-mediated RhoA degradation protein 1